Regulated entity: MARK1
Type: protein
Organism: Homo sapiens
Identifier: Q9P0L2
Protein name: Serine/threonine-protein kinase MARK1

Curated causal relations that act on it:
STK11 (Serine/threonine-protein kinase STK11) up-regulates MARK1 by phosphorylation at Thr215 (TVGNKLDtFCGSPPY).
  Evidence (PMID 14976552; Homo sapiens): Lkb1 is a master kinase that activates 13 kinases of the ampk subfamily, including mark/par-1we recently demonstrated that the lkb1 tumour suppressor kinase, in complex with the pseudokinase strad and the scaffolding protein mo25, phosphorylates and activates amp-activated protein kinase (ampk). A total of 12 human kinases (nuak1, nuak2, brsk1, brsk2, qik, qsk, sik, mark1, mark2, mark3, mark4 and melk) are related to ampk. Here we demonstrate that lkb1 can phosphorylate the t-loop of all the members of this subfamily, apart from melk, increasing their activity >50-fold